Organism: Pseudomonas syringae pv. tomato (strain ATCC BAA-871 / DC3000)

Sub-pathway: L-valine from pyruvate
Step 2 of 4: Ketol-acid reductoisomerase (NADP(+)), gene ilvC (PSPTO_0983), UniProt Q888N4, EC 1.1.1.86
  (2R)-2,3-dihydroxy-3-methylbutanoate + NADP(+) = (2S)-2-acetolactate + NADPH + H(+) [RHEA:22068]
  (2R,3R)-2,3-dihydroxy-3-methylpentanoate + NADP(+) = (S)-2-ethyl-2-hydroxy-3-oxobutanoate + NADPH + H(+) [RHEA:13493]
  Cofactors: Mg(2+)
  Evidence for the pathway: by sequence model
Step 3 of 4: Dihydroxy-acid dehydratase, gene ilvD (PSPTO_5057), UniProt Q87V83, EC 4.2.1.9
  (2R)-2,3-dihydroxy-3-methylbutanoate => 3-methyl-2-oxobutanoate + H2O [RHEA:24809]
  (2R,3R)-2,3-dihydroxy-3-methylpentanoate => (S)-3-methyl-2-oxopentanoate + H2O [RHEA:27694]
  Cofactors: [2Fe-2S] cluster, Mg(2+)
  Function: Functions in the biosynthesis of branched-chain amino acids. Catalyzes the dehydration of (2R,3R)-2,3-dihydroxy-3-methylpentanoate (2,3-dihydroxy-3-methylvalerate) into 2-oxo-3-methylpentanoate (2-oxo-3-methylvalerate) and of (2R)-2,3-dihydroxy-3-methylbutanoate (2,3-dihydroxyisovalerate) into 2-oxo-3-methylbutanoate (2-oxoisovalerate), the penultimate precursor to L-isoleucine and L-valine, respectively.
  Evidence for the pathway: by sequence model

Pathway: L-valine biosynthesis (amino-acid biosynthesis) in Pseudomonas syringae pv. tomato (strain ATCC BAA-871 / DC3000).
